H2BC4
Organism: Homo sapiens
Identifier: P62807
Protein name: Histone H2B type 1-C/E/F/G/I

Regulation collected from pathway and interaction resources:
AURKB (Aurora kinase B) acts on H2BC4 [PhosphoSite; PMID 22267324]
KAT8+MSL1+MSL2+MSL3 complex inhibits H2BC4 [SIGNOR; PMID 21726816]
SLBP (Histone RNA hairpin-binding protein) activates H2BC4 [SIGNOR; PMID 19155325]
STK4 (Serine/threonine-protein kinase 4) acts on H2BC4 [dbPTM; PMID 12757711]
AR (Androgen receptor) regulates transcription of H2BC4 [HTRIdb; PMID 20610535]
FOXP3 (Forkhead box protein P3) regulates transcription of H2BC4 [HTRIdb; PMID 20554955]
MYC (Myc proto-oncogene protein) induces transcription of H2BC4 [HTRI, HTRIdb; PMID 12747840]
Phosphorylation at Ser15 by STK4 [dbPTM; PMID 12757711]
Monoubiquitination at Lys35 by MSL3 [SIGNOR; PMID 21726816]; MSL1 [SIGNOR; PMID 21726816]; MSL2 [SIGNOR; PMID 21726816]; KAT8 [SIGNOR; PMID 21726816]
Phosphorylation at Ser79 by AURKB [PhosphoSite]
Phosphorylation at Tyr84 by AURKB [PhosphoSite]
Binding partners, no direction known: RAD51B [HPRD, SPIKE; PMID 14595808]

Intercellular roles and location: ecm, intracellular